Zhang2017 - Model iCW773 of Corynebacterium glutamicum ATCC 13032 (Bielefeld) (BioModels MODEL2110010001)

This model of Corynebacterium glutamicum was initially published by Y. Zhang et al. (DOI: 10.1186/s13068-017-0856-3. PMID: 28680478; PMCID: PMC5493880) and published in Microsoft Excel Spreadsheet format. M. Feierabend and A. Renz et al. converted this model into SBML Level 3 Version 1 with the SBML extension packages for groups and flux-balance constraints using all information given in the original publication driven by the aim to make this model accessible to the research community. Subsequently, M. Feierabend and A. Renz et al. carefully curated and annotated the model following the MIRIAM guidelines and added specific SBO terms to it.
Publication: High-quality genome-scale reconstruction of Corynebacterium glutamicum ATCC 13032 Click here to expand | Martina Feierabend, Alina Renz, Elisabeth Zelle, Katharina Nöh, Wolfgang Wiechert, Andreas Dräger | Frontiers in Microbiology , 11/ 2021 , DOI: 10.3389/fmicb.2021.750206 | 1. Department of Computer Science, Faculty of Sciences, University of Tübingen, Germany 2. Interfaculty Institute for Biomedical Informatics, University Hospital and Faculty of Medicine, University of Tübingen, Germany 3. Institut für Bio- und Geowissenschaften (IBG), Germany 4. Center for Computational Biomedicine, RWTH Aachen University, Germany | Corynebacterium glutamicum belongs to the microbes of enormous biotechnological relevance. In particular, its strain ATCC 13032 is a widely used producer of L-amino acids at an industrial scale. Its apparent robustness also turns it into a favorable platform host for a wide range of further compounds, mainly because of emerging bio-based economies. A deep understanding of the biochemical processes in C. glutamicum is essential for a sustainable enhancement of the microbe’s productivity. Computational systems biology has the potential to provide a valuable basis for driving metabolic engineering and biotechnological advances, such as increased yields of healthy producer strains based on genome-scale metabolic models (GEMs). Advanced reconstruction pipelines are now available that facilitate the reconstruction of GEMs and support their manual curation. This article presents iCGB21FR, an updated and unified GEM of C. glutamicum ATCC 13032 with high quality regarding comprehensiveness and data standards, built with the latest modeling techniques and advanced reconstruction pipelines. It comprises 1,042 metabolites, 1,539 reactions, and 805 genes with detailed annotations and database cross-references. The model validation took place using different media and resulted in realistic growth rate predictions under aerobic and anaerobic conditions. The new GEM produces all canonical amino acids, and its phenotypic predictions are consistent with laboratory data. The in silico model proved fruitful in adding knowledge to the metabolism of C. glutamicum: iCGB21FR still produces L-glutamate with the knock-out of the enzyme pyruvate carboxylase, despite the common belief to be relevant for the amino acid’s production. We conclude that integrating high standards into the reconstruction of GEMs facilitates replicating validated knowledge, closing knowledge gaps, and making it a useful basis for metabolic engineering. The model is freely available from BioModels Database under identifier MODEL2102050001.

Format: COMBINE archive (0.1)

Annotations: is (1 statement); BioModels Database MODEL2110010001; isDescribedBy (1 statement)